PGD2 Biosynthesis
=================

LIPID MAPS lipid pathway, Mus musculus gene symbols.

Start: Arachidonic acid [5Z,8Z,11Z,14Z-eicosatetraenoic acid] (C20H32O2), LMFA01030001, formed by Pla2g5, Pla2g6, Pla2g4a, Pla2g4b
1. Arachidonic acid => PGG2 [9S,11R-epidioxy-15S-hydroperoxy-5Z,13E-prostadienoic acid] (C20H32O6), LMFA03010009; enzyme: Ptgs1, Ptgs2
2. PGG2 => PGH2 [9S,11R-epidioxy-15S-hydroxy-5Z,13E-prostadienoic acid] (C20H32O5), LMFA03010010; enzyme: Ptgs1, Ptgs2
3. PGH2 => PGD2 [9S,15S-dihydroxy-11-oxo-5Z,13E-prostadienoic acid] (C20H32O5), LMFA03010004; enzyme: Ptgds
4. PGD2 => 15-deoxy-δ-12,14-PGD2 [9S-hydroxy-11-oxo-5Z,12E,14E-prostatrienoic acid] (C20H30O4), LMFA03010051